INSM2 (INSM transcriptional repressor 2)
Homo sapiens, CollecTRI2

Regulator class: DNA-binding transcription factor
Content: signed links from curated resources and from text mining of abstracts (ExTRI2); counts in brackets are statements of an increase or a decrease

Repressed targets (3):
- NEUROG3 (neurogenin 3): ExTRI2; PMID 30359270
- NEUROD1 (neuronal differentiation 1): ExTRI2; PMID 30359270
- INSM1 (INSM transcriptional repressor 1): ExTRI2; PMID 30359270
